Citrus peel (Non-JPS)
KEGG drug D06897
Also called: Kippi

Properties:
  Source: Citrus tachibana, Citrus leiocarpa, Cirus grandis, Citrus unshiu, Citrus reticulata
  Component: Essential oil

Efficacy:
  Stomachic

Classification:
  Therapeutic category of drugs in Japan > 5  Crude drugs and Chinese medicine formulations > 51  Crude drugs > 510  Crude drugs > 5100  Crude drugs
  Risk category of Japanese OTC drugs > Third-class OTC drugs > Crude drugs > Citrus peel
  Traditional Chinese Medicine in Japan > Crude drugs > Drugs for Qi > Drugs for regulating Qi
  Traditional Chinese Medicine in Japan > Crude drugs > Drugs for dampness > Drugs for resolving dampness
  Crude drugs > Dicot plants: rosids > Rutaceae (rue family)
  Drugs listed in the Japanese Pharmacopoeia > Crude drugs (non-JPS)

Comment:
  Rutaceae (rue family) Citrus tachibana, Citrus leiocarpa, Cirus grandis fruit peel, or Citrus unshiu, Citrus reticulata fruit peel; Standards for non-pharmacopoeial crude drugs
  Therapeutic category: 5100
  Product: D06897<JP>

Cross-references:
  PubChem: 51091239
